Pathway: fatty acid biosynthesis
Organism: Rickettsia felis (strain ATCC VR-1525 / URRWXCal2) (Rickettsia azadi)

Class: Lipid metabolism

Member: Acyl carrier protein, gene acpP (RF_1223), UniProt Q4UK61
  Location: Cytoplasm
  Function: Carrier of the growing fatty acid chain in fatty acid biosynthesis.
  Evidence for the pathway: by sequence model
Member: 3-oxoacyl-[acyl-carrier-protein] reductase FabG, gene fabG (RF_1222), UniProt Q4UK62, EC 1.1.1.100
  a (3R)-hydroxyacyl-[ACP] + NADP(+) = a 3-oxoacyl-[ACP] + NADPH + H(+) [RHEA:17397]
Member: Beta-ketoacyl-[acyl-carrier-protein] synthase III, gene fabH (RF_1235), UniProt Q4UK49, EC 2.3.1.180
  malonyl-[ACP] + acetyl-CoA + H(+) = 3-oxobutanoyl-[ACP] + CO2 + CoA [RHEA:12080]
  Location: Cytoplasm
  Evidence for the pathway: by sequence model
Member: Enoyl-[acyl-carrier-protein] reductase [NADH] FabI, gene fabI (RF_0575), UniProt Q4ULZ7, EC 1.3.1.9
  a 2,3-saturated acyl-[ACP] + NAD(+) = a (2E)-enoyl-[ACP] + NADH + H(+) [RHEA:10240]
  Function: Catalyzes the reduction of a carbon-carbon double bond in an enoyl moiety that is covalently linked to an acyl carrier protein (ACP). Involved in the elongation cycle of fatty acid which are used in the lipid metabolism (By similarity).
